Type: protein
Organism: Homo sapiens

Curated causal relations that act on it:
- melatonin (small molecule) up-regulates the activity of [this protein] by chemical activation.
  Evidence (PMID 31160049; Homo sapiens, HEK-293A cell; Ligand-GPCR dataset): Here we systematically quantified ligand-induced interactions between 148 GPCRs and all 11 unique G alpha subunit C-termini. For each receptor, we probed chimeric G alpha subunit activation via a transforming growth factor-alpha (TGF alpha) shedding response in HEK293 cells lacking endogenous Gq/11- and G12/13- signaling.   We defined positive coupling if any member of the subfamily scored LogRAi ≥ -1 and negative coupling if all of the members scored LogRAi < -1 (Figure 3A-B). ROC analysis gives AUC = 0.78 (Figure S4A) when considering high-confidence known coupling data and suggested a threshold of LogRAi ≥ -1.0 for defining true couplings.   The score associated to this interaction has a LogRAi ≥ -1.0.

Regulated entity: MTNR1A
Identifier: P48039
Protein name: Melatonin receptor type 1A